Pathway: protoporphyrin-IX biosynthesis
Organism: Flavobacterium psychrophilum (strain ATCC 49511 / DSM 21280 / CIP 103535 / JIP02/86)

Class: Porphyrin-containing compound metabolism

Sub-pathway: 5-aminolevulinate from L-glutamyl-tRNA(Glu)
Step 1 of 2: Glutamyl-tRNA reductase, gene hemA (FP0044), UniProt A6GVP1, EC 1.2.1.70
  (S)-4-amino-5-oxopentanoate + tRNA(Glu) + NADP(+) = L-glutamyl-tRNA(Glu) + NADPH + H(+) [RHEA:12344]
  Evidence for the pathway: by sequence model
Step 2 of 2: Glutamate-1-semialdehyde 2,1-aminomutase, gene hemL (FP1204), UniProt A6GYW4, EC 5.4.3.8
  (S)-4-amino-5-oxopentanoate = 5-aminolevulinate [RHEA:14265]
  Cofactors: pyridoxal 5'-phosphate
  Location: Cytoplasm
  Evidence for the pathway: by sequence model

Sub-pathway: coproporphyrinogen-III from 5-aminolevulinate
Step 4 of 4: Uroporphyrinogen decarboxylase, gene hemE (FP0041), UniProt A6GVN8, EC 4.1.1.37
  uroporphyrinogen III + 4 H(+) = coproporphyrinogen III + 4 CO2 [RHEA:19865]
  Location: Cytoplasm
  Evidence for the pathway: by sequence model
